Mitochondrial respiratory chain complex III
Organism: Mus musculus
Complex Portal accession: CPX-563
Also called: Ubiquinol-cytochrome c reductase complex; b6/f complex; bc1 complex; coenzyme Q-cytochrome c reductase; coenzyme QH2-cytochrome c reductase; coQH2-cytochrome c oxidoreductase; Cyt bc1 complex; cytochrome b-c1 complex; cytochrome b-c2 complex; cytochrome bc1 complex; dihydrocoenzyme Q-cytochrome c reductase; f-b6 complex; hydroubiquinone c2 oxidoreductase; plastoquinol-plastocyanin oxidoreductase; QCR; QH2:cytochrome c oxidoreductase; quinol cyt. c oxidoreductase (bc1); quinol-cytochrome c oxidoreductase complex; reduced coenzyme Q-cytochrome c reductase; reduced ubiquinone-cytochrome c oxidoreductase; reduced ubiquinone-cytochrome c reductase; complex III (mitochondrial electron transport); respiratory complex III; ubihydroquinol:cytochrome c oxidoreductase; ubiquinol-cytochrome c oxidoreductase; ubiquinol-cytochrome c reductase complex; ubiquinol-cytochrome c-2 oxidoreductase; ubiquinol-cytochrome c1 oxidoreductase; ubiquinol-cytochrome c2 reductase; ubiquinol:cytochrome c reductase; ubiquinol:ferricytochrome c oxidoreductase; ubiquinone-cytochrome b-c1 oxidoreductase; ubiquinone-cytochrome c oxidoreductase; ubiquinone-cytochrome c reductase; Q-cytochrome c oxidoreductase; Mitochondrial electron transport complex III
Assembly: Undecamer

Key role in aerobic respiration, in which mitochondrial enzymes accept electrons from electron carriers reduced in glycolysis and the tricarboxylic acid cycle. Ubiquinol-cytochrome c reductase pumps protons into the intermembrane space, creating an electrochemical gradient. This is achieved by oxidizing ubiquinol (ubihydroquinone) which reacts from the membrane phase, reducing cytochrome c in the intermembrane space, and using the free energy change to transport H+ ions across the membrane from the matrix to the inter membrane space. Quinol oxidation occurs in a bifurcated reaction, in which one electron is transferred to a high potential chain and the other to a low potential chain. The high potential chain, consisting of the iron sulfur protein, cyt c1 and cyt c2, transfers the first electron from quinol to an acceptor (cytochrome oxidase). The low potential chain consists of two cyt b hemes, which serve as a pathway through which electrons are transferred across the coupling membrane.

Properties: MW=240kDa (monomer). Believed to act as a dimer which binds to a single molecule of cytochrome C.

Gene Ontology: mitochondrial inner membrane (GO:0005743); mitochondrial electron transport, ubiquinol to cytochrome c (GO:0006122); ubiquinol-cytochrome-c reductase activity (GO:0008121); electron transfer activity (GO:0009055); respiratory chain complex III (GO:0045275); cellular respiration (GO:0045333)

Components:
- di-mu-sulfido-diiron (CHEBI:190135)
- CYTB (Cytochrome b, UniProt P00158), 1 copy
- Uqcrh (Cytochrome b-c1 complex subunit 6, mitochondrial, UniProt P99028), 1 copy
- Uqcr10 (Cytochrome b-c1 complex subunit 9, UniProt Q8R1I1), 1 copy
- Uqcr11 (Cytochrome b-c1 complex subunit 10, UniProt Q9CPX8), 1 copy
- Uqcrq (Cytochrome b-c1 complex subunit 8, UniProt Q9CQ69), 1 copy
- Uqcrfs1 processed chain (Cytochrome b-c1 complex subunit Rieske, mitochondrial, UniProt Q9CR68-PRO_0000030667), 1 copy
- Uqcrfs1 processed chain (Cytochrome b-c1 complex subunit Rieske, mitochondrial, UniProt Q9CR68-PRO_0000307244), 1 copy
- Uqcrc1 (Cytochrome b-c1 complex subunit 1, mitochondrial, UniProt Q9CZ13), 1 copy
- Cyc1 (Cytochrome c1, heme protein, mitochondrial, UniProt Q9D0M3), 1 copy
- Uqcrb (Cytochrome b-c1 complex subunit 7, UniProt Q9D855), 1 copy
- Uqcrc2 (Cytochrome b-c1 complex subunit 2, mitochondrial, UniProt Q9DB77), 1 copy

EC: 7.1.1.8
Rhea reactions: RHEA:11484
Evidence: biological system reconstruction evidence based on orthology evidence used in manual assertion (ECO:0005544)
References: PMID 16937356, PMID 10066163